Organism: Rattus norvegicus
Source: Phospho.ELM

Substrates and sites (1):
- Ppp1r12a (protein phosphatase 1, regulatory subunit 12A): T697 SRQARQSRRSTQGVTLTDLQE; S854 ERRRPREKRRSTGVSFWTQDS; PMID 12359219, 10579722

Kinase or kinase group: ROCK1 (Rho-associated coiled-coil containing protein kinase 1)
